superpathway of adenosylcobalamin salvage from cobinamide I

Organisms with evidence: Escherichia coli K-12 substr. MG1655, Salmonella enterica enterica serovar Typhimurium
Source: MetaCyc
The source copy stores no step order; order and directions below are inferred from shared metabolites.

Reaction steps:
1. cob(II)inamide + a [corrinoid adenosyltransferase] => [corrinoid adenosyltranferase]-cob(II)inamide (RXN-19342)
   enzyme: corrinoid adenosyltransferase CobA [Salmonella enterica], encoded by cobA (STM1718)
   enzyme: corrinoid adenosyltransferase CobA [Methanosarcina mazei], encoded by cobA (Q8PSE1)
   follows step 3
2. a [reduced flavoprotein] + 2 [corrinoid adenosyltranferase]-cob(II)inamide => an [oxidized flavoprotein] + 2 H+ + 2 [corrinoid adenosyltranferase]-cob(I)inamide (RXN-19338; spontaneous)
   enzyme: Corrinoid adenosyltransferase CobA [Salmonella enterica], encoded by cobA (STM1718)
   enzyme: enzyme [Methanosarcina mazei], encoded by cobA (Q8PSE1)
3. 2 ATP + 2 [corrinoid adenosyltranferase]-cob(I)inamide + 2 H+ => 2 adenosylcobinamide + 2 triphosphate + 2 [corrinoid adenosyltransferase] (RXN-19343)
   enzyme: corrinoid adenosyltransferase CobA [Salmonella enterica], encoded by cobA (STM1718)
   enzyme: corrinoid adenosyltransferase CobA [Methanosarcina mazei], encoded by cobA (Q8PSE1)
4. adenosylcobinamide + ATP => H+ + adenosyl-cobinamide phosphate + ADP (EC 2.7.1.156; COBINAMIDEKIN-RXN)
   enzyme: ATP:adenosylcobinamide phosphotransferase [Pseudomonas denitrificans], encoded by cobP (P29931)
   enzyme: ATP:adenosylcobinamide phosphotransferase [Salmonella enterica], encoded by cobU (STM2018)
5. H+ + adenosyl-cobinamide phosphate + GTP => adenosylcobinamide-GDP + diphosphate (EC 2.7.7.62; COBINPGUANYLYLTRANS-RXN)
   enzyme: GTP:adenosylcobinamide-phosphate guanylyltransferase [Salmonella enterica], encoded by cobU (STM2018)
   enzyme: adenosylcobinamide-phosphate guanylyltransferase [Halobacterium sp. NRC-1], encoded by cobY (B0R5X6)
   enzyme: cobinamide phosphate guanylyltransferase [Pseudomonas denitrificans], encoded by cobP (P29931)
6. β-nicotinate D-ribonucleotide + 5,6-dimethylbenzimidazole => α-ribazole 5'-phosphate + nicotinate + H+ (EC 2.4.2.21; DMBPPRIBOSYLTRANS-RXN)
   enzyme: nicotinate-nucleotide--dimethylbenzimidazole phosphoribosyltransferase [Pseudomonas denitrificans], encoded by cobT (P29935)
   enzyme: nicotinate-nucleotide--dimethylbenzimidazole phosphoribosyltransferase [Salmonella enterica], encoded by cobT (STM2016)
   enzyme: nicotinate D-ribonucleotide:5,6-dimethylbenzimidazole phospho-D-ribosyltransferase [Sporomusa ovata], encoded by arsB (F6MZ56) + arsA (F6MZ55)
7. adenosylcobinamide-GDP + α-ribazole 5'-phosphate => adenosylcobalamin 5'-phosphate + GMP + H+ (EC 2.7.8.26; COBALAMIN5PSYN-RXN)
   enzyme: adenosylcobalamin synthase [Methanothermobacter thermautotrophicus], encoded by cobS (MTH_1112); located in plasma membrane
   enzyme: adenosyl-cobalamin-5'-phosphate synthase [Pseudomonas denitrificans], encoded by cobV (P29936); cofactors: Mg2+
   enzyme: cobalamin 5'-phosphate synthase [Escherichia coli], encoded by cobS (b1992); located in inner membrane (sensu Gram-negative Bacteria)
   enzyme: adenosylcobinamide-GDP:α-ribazole-5-phosphate ribazoletransferase [Salmonella enterica], encoded by cobS (STM2017); located in inner membrane (sensu Gram-negative Bacteria)
   follows step 5
8. adenosylcobalamin 5'-phosphate + H2O => adenosylcobalamin + phosphate (EC 3.1.3.73; RXN-8770)
   enzyme: α-ribazole-5'-phosphate phosphatase [Methanosarcina mazei], encoded by cobZ (Q8PVB3)
   enzyme: adenosylcobalamine-5'-phosphate phosphatase [Salmonella enterica], encoded by cobC (STM0643)
   enzyme: adenosylcobalamin 5'-phosphate phosphatase [Methanopyrus kandleri], encoded by cbiS (Q8TUT1)
   enzyme: adenosylcobalamin 5'-phosphate phosphatase [Escherichia coli], encoded by cobC (b0638); located in cytosol

Genes (12): cobA, cobP, cobU, cobY, cobT, arsB, arsA, cobS, cobV, cobZ, cobC, cbiS

Identifier: COBALSYN-PWY
Pathway class: Adenosylcobalamin Salvage from Cobinamide
Sub-pathways: adenosylcobinamide-GDP salvage from cobinamide I; adenosylcobalamin biosynthesis from adenosylcobinamide-GDP I
Expected taxonomic range: Pseudomonadota
Key reactions: ATP:adenosylcobinamide phosphotransferase; cobalamin 5'-phosphate synthase
References: PMID 14351147, 7592411, 8770581

Summary:
De novo synthesis of cobamides requires a great deal of genetic information, which is only found in some prokaryotes. Many bacterial species do not have the full genetic information required for de novo biosynthesis of coenzyme B12, but can synthesize cobalamin when supplied with cobinamide, a stable cobamide that is not a true intermediate of the de novo pathway [PMID 14351147, 8770581].

In order to process cobinamide to coenzyme B12, it has to be converted into a real intermediate of the pathway. In most bacteria this is done by the attachment of the upper ligand 5'-deoxyadenosine to yield adenosylcobinamide, followed by phosphorylation to yield adenosyl-cobinamide phosphate, an intermediate of the de novo biosynthetic pathway (this pathway).

Archaebacteria as well as many bacterial species utilze a different salvage pathway, where adenosylcobinamide is first converted to adenosylcobyrate (see adenosylcobalamin salvage from cobinamide II).
